Pathway figure: Chromosome-level genome assembly of Gynostemma pentaphyllum provides insights into gypenoside biosynthesis
Paper: Chromosome-level genome assembly of Gynostemma pentaphyllum provides insights into gypenoside biosynthesis. Ding Huang, et al. DNA Res. 2021 Oct;28(5):dsab018. PMC8476931, F5
Candidate Homo sapiens genes, from OCR of the figure and alias matching: KLHL27, GPS1, MYB, ERF

Caption: Gene co-expression regulatory network for gypenoside biosynthesis. (A) DNA binding site prediction of gypenoside biosynthesis gene promoters. Promoter sequences 2 kb upstream of the initiation codon were analysed for each gene. DNA binding sites were identified based on a previous study. (B) Predicted regulatory network and the connections among TFs and structural genes involved in the gypenoside biosynthetic pathway. Structural genes are represented by octagons and TFs are represented by circles. Lines indicate correlation, and red lines indicate a positive correlation; the darker the colour, the higher the correlation.
